Polypeptide chain elongation in Anaplasma marginale (strain St. Maries)

Class: Protein biosynthesis

Member: Elongation factor P, gene efp (AM472), UniProt Q5PB21
  Location: Cytoplasm
  Function: Involved in peptide bond synthesis. Stimulates efficient translation and peptide-bond synthesis on native or reconstituted 70S ribosomes in vitro. Probably functions indirectly by altering the affinity of the ribosome for aminoacyl-tRNA, thus increasing their reactivity as acceptors for peptidyl transferase.
  Evidence for the pathway: by sequence model
